Organism: Methanococcus maripaludis (strain DSM 14266 / JCM 13030 / NBRC 101832 / S2 / LL)

Sub-pathway: NH(3) and pyruvate from L-alanine
Step 1 of 1: Alanine dehydrogenase, gene ald (MMP1513), UniProt Q6LX40, EC 1.4.1.1
  L-alanine + NAD(+) + H2O = pyruvate + NH4(+) + NADH + H(+) [RHEA:18405] PMID:15659675
  Location: Cytoplasm

Pathway: L-alanine degradation via dehydrogenase pathway (amino-acid degradation) in Methanococcus maripaludis (strain DSM 14266 / JCM 13030 / NBRC 101832 / S2 / LL).
